Candidate Homo sapiens genes, from OCR of the figure and alias matching: NONO, GAPDH, SIAH1

Caption: Proposed model of the pro-apoptotic pathway GAPDH/Siah1 in high glucose-induced human retinal pericyte apoptosis. Cell stress, such as high glucose, causes an increase in nitric-oxide synthesis (NOS) activity. This increase in NOS activity results in elevated cytosolic nitric oxide (NO), which causes S-nitrosylation of GAPDH. Nitrosylated GAPDH associates with Siah1, stabilizing the complex and facilitating its translocation to the nucleus. Once in the nucleus, Siah1 degrades target proteins and/or GAPDH undertakes other non-glycolytic functions resulting in cell instability and ultimately cell death. This model is an adaptation from Hara et al. ().
Paper: High Glucose-induced Retinal Pericyte Apoptosis Depends on Association of GAPDH and Siah1. Sandra Suarez, et al. J Biol Chem. 2015 Nov 20;290(47):28311-28320. PMC4653686, FIGURE 10
Pathway figure: Proposed model of the pro-apoptotic pathway GAPDH/Siah1 in high glucose-induced human retinal pericyte apoptosis
